ganglioside GM1b (cpd41626) in ModelSEED biochemistry

formula C41H66N3O31R2, charge -1; SMILES *C(=O)N[C@@H](CO[C@@H]1O[C@H](CO)[C@@H](O[C@@H]2O[C@H](CO)[C@H](O[C@@H]3O[C@H](CO)[C@H](O)[C@H](O[C@@H]4O[C@H](CO)[C@H](O)[C@H](O[C@]5(C(=O)[O-])C[C@H](O)[C@@H](NC(C)=O)[C@H]([C@H](O)[C@H](O)CO)O5)[C@H]4O)[C@H]3NC(C)=O)[C@H](O)[C@H]2O)[C@H](O)[C@H]1O)[C@@H](*)O

Synonyms: alpha-Neu5Ac-(2->3)-beta-D-Gal-(1->3)-beta-D-GalNAc-(1->4)-beta-D-Gal-(1->4)-beta-D-Glc-(1<->1')-Cer(1-); alpha-Neup5Ac-(2->3)-beta-D-Galp-(1->3)-beta-D-GalpNAc-(1->4)-beta-D-Galp-(1->4)-beta-D-Glcp-(1<->1')-Cer(1-); ganglioside GM1b(1-)

ChEBI 90151

Formed in:
- CMP-N-acetylneuraminate + ganglioside GA1 <=> CMP + H+ + ganglioside GM1b (rxn52582)
Consumed in:
- CMP-N-acetylneuraminate + ganglioside GM1b <=> CMP + H+ + a ganglioside GD1alpha (rxn52596)
- H2O + ganglioside GM1b <=> Neu5Ac + ganglioside GA1 (rxn52628)
- CMP-N-acetylneuraminate + ganglioside GM1b <=> CMP + H+ + ganglioside GD1c (rxn52716)